Glycerophospholipid metabolism in Escherichia coli O9:H4 (strain HS)

Class: Membrane lipid metabolism

Member: Glycerol-3-phosphate dehydrogenase [NAD(P)+], gene gpsA (EcHS_A3820), UniProt A8A673, EC 1.1.1.94
  dihydroxyacetone phosphate + NADH + H(+) => sn-glycerol 3-phosphate + NAD(+) [RHEA:11092]
  dihydroxyacetone phosphate + NADPH + H(+) => sn-glycerol 3-phosphate + NADP(+) [RHEA:11096]
  Location: Cytoplasm
  Function: Catalyzes the reduction of the glycolytic intermediate dihydroxyacetone phosphate (DHAP) to sn-glycerol 3-phosphate (G3P), the key precursor for phospholipid synthesis.
  Evidence for the pathway: by sequence model
